FLNC: innate immunity interactions
Curated in InnateDB. Organism: Homo sapiens.

PLCG1 interacts with FLNC (physical association). peptide array, PMID 17474147